A mathematical model

32. PKC_minus_active_slash_PKC_minus_act_minus_raf_1: MAPK_slash_craf_minus_1 [geometry] + PKC_minus_active [geometry] <=> PKC_minus_active_slash_PKC_minus_act_minus_raf_slash_PKC_minus_act_minus_raf_cplx [geometry]
   rate = k1 * MAPK_slash_craf_minus_1 * PKC_minus_active - k2 * PKC_minus_active_slash_PKC_minus_act_minus_raf_slash_PKC_minus_act_minus_raf_cplx
   with k1 = 3e-13 litre^2 10^-6 mole^-1 second^-1, k2 = 1.6e-11 litre second^-1
   Rate consts from Chen et al Biochem 32, 1032 (1993) k3 = 4 Km for this substrate is trickier. Specific substrates are in the uM range, so we use a higher Km here. This may be too conservative in which case PKC would have a still higher effect on raf. The presence of this phosphorylation and activation step is from Kolch et al 1993 Nature 364:249
33. PKC_minus_active_slash_PKC_minus_act_minus_raf_2: PKC_minus_active_slash_PKC_minus_act_minus_raf_slash_PKC_minus_act_minus_raf_cplx [geometry] => MAPK_slash_craf_minus_1_star_ [geometry] + PKC_minus_active [geometry]
   rate = k3 * PKC_minus_active_slash_PKC_minus_act_minus_raf_slash_PKC_minus_act_minus_raf_cplx
   with k3 = 4e-12 litre second^-1
34. PKC_minus_active_slash_PKC_minus_inact_minus_GAP_1: Ras_slash_GAP [geometry] + PKC_minus_active [geometry] <=> PKC_minus_active_slash_PKC_minus_inact_minus_GAP_slash_PKC_minus_inact_minus_GAP_cplx [geometry]
   rate = k1 * Ras_slash_GAP * PKC_minus_active - k2 * PKC_minus_active_slash_PKC_minus_inact_minus_GAP_slash_PKC_minus_inact_minus_GAP_cplx
   with k1 = 1.875e-12 litre^2 10^-6 mole^-1 second^-1, k2 = 1e-10 litre second^-1
   Rate consts are PKC generic rates. This reaction inactivates GAP. The reaction is from the Boguski and McCormick 1993 review in Nature 366:643-654 The phosphorylation Vmax is 6x higher to account for balance of GDP-Ras:GDP-Ras.
35. PKC_minus_active_slash_PKC_minus_inact_minus_GAP_2: PKC_minus_active_slash_PKC_minus_inact_minus_GAP_slash_PKC_minus_inact_minus_GAP_cplx [geometry] => Ras_slash_GAP_star_ [geometry] + PKC_minus_active [geometry]
   rate = k3 * PKC_minus_active_slash_PKC_minus_inact_minus_GAP_slash_PKC_minus_inact_minus_GAP_cplx
   with k3 = 2.5e-11 litre second^-1
36. PKC_minus_active_slash_PKC_minus_act_minus_GEF_1: Ras_slash_inact_minus_GEF [geometry] + PKC_minus_active [geometry] <=> PKC_minus_active_slash_PKC_minus_act_minus_GEF_slash_PKC_minus_act_minus_GEF_cplx [geometry]
   rate = k1 * Ras_slash_inact_minus_GEF * PKC_minus_active - k2 * PKC_minus_active_slash_PKC_minus_act_minus_GEF_slash_PKC_minus_act_minus_GEF_cplx
   with k1 = 3e-13 litre^2 10^-6 mole^-1 second^-1, k2 = 1.6e-11 litre second^-1
   Rate constants are generic PKC rates. See Chen et al 1993 Biochem 32:1032 This reaction activates GEF. Gives >= 2X stim of ras, and a 2X stim of MAPK over amount from direct phosph of c-raf. Note that it is a push-pull reaction, and also get effect through phosph and inact of GAPs.
37. PKC_minus_active_slash_PKC_minus_act_minus_GEF_2: PKC_minus_active_slash_PKC_minus_act_minus_GEF_slash_PKC_minus_act_minus_GEF_cplx [geometry] => Ras_slash_GEF_star_ [geometry] + PKC_minus_active [geometry]
   rate = k3 * PKC_minus_active_slash_PKC_minus_act_minus_GEF_slash_PKC_minus_act_minus_GEF_cplx
   with k3 = 4e-12 litre second^-1
38. MAPK_slash_MAPKK_star__slash_MAPKKtyr_1: MAPK_slash_MAPK [geometry] + MAPK_slash_MAPKK_star_ [geometry] <=> MAPK_slash_MAPKK_star__slash_MAPKKtyr_slash_MAPKKtyr_cplx [geometry]
   rate = k1 * MAPK_slash_MAPK * MAPK_slash_MAPKK_star_ - k2 * MAPK_slash_MAPKK_star__slash_MAPKKtyr_slash_MAPKKtyr_cplx
   with k1 = 1.62e-11 litre^2 10^-6 mole^-1 second^-1, k2 = 6e-13 litre second^-1
   The actual MAPKK is 2 forms from Seger et al JBC 267:20 14373(1992) Vmax = 150nmol/min/mg From Haystead et al FEBS 306(1):17-22 we get Km=46.6nM for at least one of the phosphs. Putting these together: k3=0.15/sec, ratio of 4 to get k2=0.6. k1=0.75/46.6nM=2.7e-5 In terms of Michaelis-Menten rates, Km = 0.046, Vmax = 0.15, ratio = 4.
39. MAPK_slash_MAPKK_star__slash_MAPKKtyr_2: MAPK_slash_MAPKK_star__slash_MAPKKtyr_slash_MAPKKtyr_cplx [geometry] => MAPK_slash_MAPK_minus_tyr [geometry] + MAPK_slash_MAPKK_star_ [geometry]
   rate = k3 * MAPK_slash_MAPKK_star__slash_MAPKKtyr_slash_MAPKKtyr_cplx
   with k3 = 1.5e-13 litre second^-1
40. MAPK_slash_MAPKK_star__slash_MAPKKthr_1: MAPK_slash_MAPK_minus_tyr [geometry] + MAPK_slash_MAPKK_star_ [geometry] <=> MAPK_slash_MAPKK_star__slash_MAPKKthr_slash_MAPKKthr_cplx [geometry]
   rate = k1 * MAPK_slash_MAPK_minus_tyr * MAPK_slash_MAPKK_star_ - k2 * MAPK_slash_MAPKK_star__slash_MAPKKthr_slash_MAPKKthr_cplx
   with k1 = 1.62e-11 litre^2 10^-6 mole^-1 second^-1, k2 = 6e-13 litre second^-1
   Rate consts same as for MAPKKtyr.
41. MAPK_slash_MAPKK_star__slash_MAPKKthr_2: MAPK_slash_MAPKK_star__slash_MAPKKthr_slash_MAPKKthr_cplx [geometry] => MAPK_star_ [geometry] + MAPK_slash_MAPKK_star_ [geometry]
   rate = k3 * MAPK_slash_MAPKK_star__slash_MAPKKthr_slash_MAPKKthr_cplx
   with k3 = 1.5e-13 litre second^-1
42. MAPK_slash_RGR_slash_RGR_dot_1_1: MAPK_slash_MAPKK [geometry] + MAPK_slash_RGR [geometry] <=> MAPK_slash_RGR_slash_RGR_dot_1_slash_RGR_dot_1_cplx [geometry]
   rate = k1 * MAPK_slash_MAPKK * MAPK_slash_RGR - k2 * MAPK_slash_RGR_slash_RGR_dot_1_slash_RGR_dot_1_cplx
   with k1 = 3.3e-12 litre^2 10^-6 mole^-1 second^-1, k2 = 4.2e-13 litre second^-1
   Kinetics are the same as for the craf-1* activity, ie., k1=5.5e-6, k2=.42, k3 =0.105 These are based on Force et al PNAS USA 91 1270-1274 1994.
43. MAPK_slash_RGR_slash_RGR_dot_1_2: MAPK_slash_RGR_slash_RGR_dot_1_slash_RGR_dot_1_cplx [geometry] => MAPK_slash_MAPKK_minus_ser [geometry] + MAPK_slash_RGR [geometry]
   rate = k3 * MAPK_slash_RGR_slash_RGR_dot_1_slash_RGR_dot_1_cplx
   with k3 = 1.05e-13 litre second^-1
44. MAPK_slash_RGR_slash_RGR_dot_2_1: MAPK_slash_MAPKK_minus_ser [geometry] + MAPK_slash_RGR [geometry] <=> MAPK_slash_RGR_slash_RGR_dot_2_slash_RGR_dot_2_cplx [geometry]
   rate = k1 * MAPK_slash_MAPKK_minus_ser * MAPK_slash_RGR - k2 * MAPK_slash_RGR_slash_RGR_dot_2_slash_RGR_dot_2_cplx
   with k1 = 3.3e-12 litre^2 10^-6 mole^-1 second^-1, k2 = 4.2e-13 litre second^-1
   Same kinetics as other c-raf activated forms. See Force et al PNAS 91 1270-1274 1994. k1 = 5.5e-6, k2 = .42, k3 = 0.105
45. MAPK_slash_RGR_slash_RGR_dot_2_2: MAPK_slash_RGR_slash_RGR_dot_2_slash_RGR_dot_2_cplx [geometry] => MAPK_slash_MAPKK_star_ [geometry] + MAPK_slash_RGR [geometry]
   rate = k3 * MAPK_slash_RGR_slash_RGR_dot_2_slash_RGR_dot_2_cplx
   with k3 = 1.05e-13 litre second^-1
46. MAPK_slash_Raf_star__minus_GTP_minus_Ras_slash_Raf_star__minus_GTP_minus_Ras_dot_1_1: MAPK_slash_MAPKK [geometry] + MAPK_slash_Raf_star__minus_GTP_minus_Ras [geometry] <=> MAPK_slash_Raf_star__minus_GTP_minus_Ras_slash_Raf_star__minus_GTP_minus_Ras_dot_1_slash_Raf_star__minus_GTP_minus_Ras_dot_1_cplx [geometry]
   rate = k1 * MAPK_slash_MAPKK * MAPK_slash_Raf_star__minus_GTP_minus_Ras - k2 * MAPK_slash_Raf_star__minus_GTP_minus_Ras_slash_Raf_star__minus_GTP_minus_Ras_dot_1_slash_Raf_star__minus_GTP_minus_Ras_dot_1_cplx
   with k1 = 3.3e-12 litre^2 10^-6 mole^-1 second^-1, k2 = 4.2e-13 litre second^-1
   Kinetics are the same as for the craf-1* activity, ie., k1=1.1e-6, k2=.42, k3 =0.105 These are based on Force et al PNAS USA 91 1270-1274 1994. They report Km for MAPKK of 0.8 uM. and a Vmax of ~500 fm/min/ug. These parms cannot reach the observed 4X stimulation of MAPK. So we increase the affinity, ie, raise k1 5x to 5.5e-6 which is equivalent to 5-fold reduction in Km to about 0.16. This is, of course, dependent on the amount of MAPKK present.
47. MAPK_slash_Raf_star__minus_GTP_minus_Ras_slash_Raf_star__minus_GTP_minus_Ras_dot_1_2: MAPK_slash_Raf_star__minus_GTP_minus_Ras_slash_Raf_star__minus_GTP_minus_Ras_dot_1_slash_Raf_star__minus_GTP_minus_Ras_dot_1_cplx [geometry] => MAPK_slash_MAPKK_minus_ser [geometry] + MAPK_slash_Raf_star__minus_GTP_minus_Ras [geometry]
   rate = k3 * MAPK_slash_Raf_star__minus_GTP_minus_Ras_slash_Raf_star__minus_GTP_minus_Ras_dot_1_slash_Raf_star__minus_GTP_minus_Ras_dot_1_cplx
   with k3 = 1.05e-13 litre second^-1
48. MAPK_slash_Raf_star__minus_GTP_minus_Ras_slash_Raf_star__minus_GTP_minus_Ras_dot_2_1: MAPK_slash_MAPKK_minus_ser [geometry] + MAPK_slash_Raf_star__minus_GTP_minus_Ras [geometry] <=> MAPK_slash_Raf_star__minus_GTP_minus_Ras_slash_Raf_star__minus_GTP_minus_Ras_dot_2_slash_Raf_star__minus_GTP_minus_Ras_dot_2_cplx [geometry]
   rate = k1 * MAPK_slash_MAPKK_minus_ser * MAPK_slash_Raf_star__minus_GTP_minus_Ras - k2 * MAPK_slash_Raf_star__minus_GTP_minus_Ras_slash_Raf_star__minus_GTP_minus_Ras_dot_2_slash_Raf_star__minus_GTP_minus_Ras_dot_2_cplx
   with k1 = 3.3e-12 litre^2 10^-6 mole^-1 second^-1, k2 = 4.2e-13 litre second^-1
   Same kinetics as other c-raf activated forms. See Force et al PNAS 91 1270-1274 1994.
49. MAPK_slash_Raf_star__minus_GTP_minus_Ras_slash_Raf_star__minus_GTP_minus_Ras_dot_2_2: MAPK_slash_Raf_star__minus_GTP_minus_Ras_slash_Raf_star__minus_GTP_minus_Ras_dot_2_slash_Raf_star__minus_GTP_minus_Ras_dot_2_cplx [geometry] => MAPK_slash_MAPKK_star_ [geometry] + MAPK_slash_Raf_star__minus_GTP_minus_Ras [geometry]
   rate = k3 * MAPK_slash_Raf_star__minus_GTP_minus_Ras_slash_Raf_star__minus_GTP_minus_Ras_dot_2_slash_Raf_star__minus_GTP_minus_Ras_dot_2_cplx
   with k3 = 1.05e-13 litre second^-1
50. MAPK_star__slash_MAPK_star__minus_feedback_1: MAPK_slash_craf_minus_1_star_ [geometry] + MAPK_star_ [geometry] <=> MAPK_star__slash_MAPK_star__minus_feedback_slash_MAPK_star__minus_feedback_cplx [geometry]
   rate = k1 * MAPK_slash_craf_minus_1_star_ * MAPK_star_ - k2 * MAPK_star__slash_MAPK_star__minus_feedback_slash_MAPK_star__minus_feedback_cplx
   with k1 = 1.95e-12 litre^2 10^-6 mole^-1 second^-1, k2 = 4e-11 litre second^-1
   Ueki et al JBC 269(22):15756-15761 show the presence of this step, but not the rate consts, which are derived from Sanghera et al JBC 265(1):52-57, 1990, see the deriv in the MAPK* notes.
51. MAPK_star__slash_MAPK_star__minus_feedback_2: MAPK_star__slash_MAPK_star__minus_feedback_slash_MAPK_star__minus_feedback_cplx [geometry] => MAPK_slash_craf_minus_1_star__star_ [geometry] + MAPK_star_ [geometry]
   rate = k3 * MAPK_star__slash_MAPK_star__minus_feedback_slash_MAPK_star__minus_feedback_cplx
   with k3 = 1e-11 litre second^-1
52. MAPK_star__slash_MAPK_star__1: PLA2_slash_PLA2_minus_cytosolic [geometry] + MAPK_star_ [geometry] <=> MAPK_star__slash_MAPK_star__slash_MAPK_star__cplx [geometry]
   rate = k1 * PLA2_slash_PLA2_minus_cytosolic * MAPK_star_ - k2 * MAPK_star__slash_MAPK_star__slash_MAPK_star__cplx
   with k1 = 3.9e-12 litre^2 10^-6 mole^-1 second^-1, k2 = 8e-11 litre second^-1
   Km = 25uM @ 50 uM ATP and 1mg/ml MBP (huge XS of substrate) Vmax = 4124 pmol/min/ml at a conc of 125 pmol/ml of enz. Numbers are from Sanghera et al JBC 265 pp 52 , 1990. From Nemenoff et al 1993 JBC 268(3):1960-1964 - using Sanghera\'s 1e-4 ratio of MAPK to protein, we get k3 = 7/sec from 1000 pmol/min/mg total protein in fig 5 I take the Vmax to be higher for PLA2 given the fold activation of PLA2 by MAPK. This is actually a balance term between MAPK and the dephosphorylation step.
53. MAPK_star__slash_MAPK_star__2: MAPK_star__slash_MAPK_star__slash_MAPK_star__cplx [geometry] => PLA2_slash_PLA2_star_ [geometry] + MAPK_star_ [geometry]
   rate = k3 * MAPK_star__slash_MAPK_star__slash_MAPK_star__cplx
   with k3 = 2e-11 litre second^-1
54. PPhosphatase2A_slash_craf_minus_deph_1: MAPK_slash_craf_minus_1_star_ [geometry] + PPhosphatase2A [geometry] <=> PPhosphatase2A_slash_craf_minus_deph_slash_craf_minus_deph_cplx [geometry]
   rate = k1 * MAPK_slash_craf_minus_1_star_ * PPhosphatase2A - k2 * PPhosphatase2A_slash_craf_minus_deph_slash_craf_minus_deph_cplx
   with k1 = 1.98e-12 litre^2 10^-6 mole^-1 second^-1, k2 = 2.5e-11 litre second^-1
   See parent PPhosphatase2A for parms
55. PPhosphatase2A_slash_craf_minus_deph_2: PPhosphatase2A_slash_craf_minus_deph_slash_craf_minus_deph_cplx [geometry] => MAPK_slash_craf_minus_1 [geometry] + PPhosphatase2A [geometry]
   rate = k3 * PPhosphatase2A_slash_craf_minus_deph_slash_craf_minus_deph_cplx
   with k3 = 6e-12 litre second^-1
56. PPhosphatase2A_slash_MAPKK_minus_deph_1: MAPK_slash_MAPKK_star_ [geometry] + PPhosphatase2A [geometry] <=> PPhosphatase2A_slash_MAPKK_minus_deph_slash_MAPKK_minus_deph_cplx [geometry]
   rate = k1 * MAPK_slash_MAPKK_star_ * PPhosphatase2A - k2 * PPhosphatase2A_slash_MAPKK_minus_deph_slash_MAPKK_minus_deph_cplx
   with k1 = 1.98e-12 litre^2 10^-6 mole^-1 second^-1, k2 = 2.5e-11 litre second^-1
   See: Kyriakis et al Nature 358 pp 417-421 1992 Ahn et al Curr Op Cell Biol 4:992-999 1992 for this pathway. See parent PPhosphatase2A for parms.
57. PPhosphatase2A_slash_MAPKK_minus_deph_2: PPhosphatase2A_slash_MAPKK_minus_deph_slash_MAPKK_minus_deph_cplx [geometry] => MAPK_slash_MAPKK_minus_ser [geometry] + PPhosphatase2A [geometry]
   rate = k3 * PPhosphatase2A_slash_MAPKK_minus_deph_slash_MAPKK_minus_deph_cplx
   with k3 = 6e-12 litre second^-1
58. PPhosphatase2A_slash_MAPKK_minus_deph_minus_ser_1: MAPK_slash_MAPKK_minus_ser [geometry] + PPhosphatase2A [geometry] <=> PPhosphatase2A_slash_MAPKK_minus_deph_minus_ser_slash_MAPKK_minus_deph_minus_ser_cplx [geometry]
   rate = k1 * MAPK_slash_MAPKK_minus_ser * PPhosphatase2A - k2 * PPhosphatase2A_slash_MAPKK_minus_deph_minus_ser_slash_MAPKK_minus_deph_minus_ser_cplx
   with k1 = 1.98e-12 litre^2 10^-6 mole^-1 second^-1, k2 = 2.5e-11 litre second^-1
   See parent PPhostphatase2A description for rate details
59. PPhosphatase2A_slash_MAPKK_minus_deph_minus_ser_2: PPhosphatase2A_slash_MAPKK_minus_deph_minus_ser_slash_MAPKK_minus_deph_minus_ser_cplx [geometry] => MAPK_slash_MAPKK [geometry] + PPhosphatase2A [geometry]
   rate = k3 * PPhosphatase2A_slash_MAPKK_minus_deph_minus_ser_slash_MAPKK_minus_deph_minus_ser_cplx
   with k3 = 6e-12 litre second^-1
60. PPhosphatase2A_slash_craf_star__star__minus_deph_1: MAPK_slash_craf_minus_1_star__star_ [geometry] + PPhosphatase2A [geometry] <=> PPhosphatase2A_slash_craf_star__star__minus_deph_slash_craf_star__star__minus_deph_cplx [geometry]
   rate = k1 * MAPK_slash_craf_minus_1_star__star_ * PPhosphatase2A - k2 * PPhosphatase2A_slash_craf_star__star__minus_deph_slash_craf_star__star__minus_deph_cplx
   with k1 = 1.98e-12 litre^2 10^-6 mole^-1 second^-1, k2 = 2.5e-11 litre second^-1
   Ueki et al JBC 269(22) pp 15756-15761 1994 show hyperphosphorylation of craf, so this is there to dephosphorylate it. Identity of phosphatase is assumed to be PP2A.
61. PPhosphatase2A_slash_craf_star__star__minus_deph_2: PPhosphatase2A_slash_craf_star__star__minus_deph_slash_craf_star__star__minus_deph_cplx [geometry] => MAPK_slash_craf_minus_1_star_ [geometry] + PPhosphatase2A [geometry]
   rate = k3 * PPhosphatase2A_slash_craf_star__star__minus_deph_slash_craf_star__star__minus_deph_cplx
   with k3 = 6e-12 litre second^-1
62. PLA2_slash_PLA2_minus_Ca_star__slash_kenz_1: PLA2_slash_APC [geometry] + PLA2_slash_PLA2_minus_Ca_star_ [geometry] <=> PLA2_slash_PLA2_minus_Ca_star__slash_kenz_slash_kenz_cplx [geometry]
   rate = k1 * PLA2_slash_APC * PLA2_slash_PLA2_minus_Ca_star_ - k2 * PLA2_slash_PLA2_minus_Ca_star__slash_kenz_slash_kenz_cplx
   with k1 = 1.35e-12 litre^2 10^-6 mole^-1 second^-1, k2 = 2.16e-11 litre second^-1
   Based on Leslie and Channon 1990 BBA 1045:261, in relation to the other PLA2 inputs (not including MAPK). Ca alone is rather a weak input.
63. PLA2_slash_PLA2_minus_Ca_star__slash_kenz_2: PLA2_slash_PLA2_minus_Ca_star__slash_kenz_slash_kenz_cplx [geometry] => AA [geometry] + PLA2_slash_PLA2_minus_Ca_star_ [geometry]
   rate = k3 * PLA2_slash_PLA2_minus_Ca_star__slash_kenz_slash_kenz_cplx
   with k3 = 5.4e-12 litre second^-1
64. PLA2_slash_PIP2_minus_PLA2_star__slash_kenz_1: PLA2_slash_APC [geometry] + PLA2_slash_PIP2_minus_PLA2_star_ [geometry] <=> PLA2_slash_PIP2_minus_PLA2_star__slash_kenz_slash_kenz_cplx [geometry]
   rate = k1 * PLA2_slash_APC * PLA2_slash_PIP2_minus_PLA2_star_ - k2 * PLA2_slash_PIP2_minus_PLA2_star__slash_kenz_slash_kenz_cplx
   with k1 = 2.76e-12 litre^2 10^-6 mole^-1 second^-1, k2 = 4.416e-11 litre second^-1
   Based on Leslie and Channon 1990 BBA 1045:261.
65. PLA2_slash_PIP2_minus_PLA2_star__slash_kenz_2: PLA2_slash_PIP2_minus_PLA2_star__slash_kenz_slash_kenz_cplx [geometry] => AA [geometry] + PLA2_slash_PIP2_minus_PLA2_star_ [geometry]
   rate = k3 * PLA2_slash_PIP2_minus_PLA2_star__slash_kenz_slash_kenz_cplx
   with k3 = 1.104e-11 litre second^-1
66. PLA2_slash_PIP2_minus_Ca_minus_PLA2_star__slash_kenz_1: PLA2_slash_APC [geometry] + PLA2_slash_PIP2_minus_Ca_minus_PLA2_star_ [geometry] <=> PLA2_slash_PIP2_minus_Ca_minus_PLA2_star__slash_kenz_slash_kenz_cplx [geometry]
   rate = k1 * PLA2_slash_APC * PLA2_slash_PIP2_minus_Ca_minus_PLA2_star_ - k2 * PLA2_slash_PIP2_minus_Ca_minus_PLA2_star__slash_kenz_slash_kenz_cplx
   with k1 = 9e-12 litre^2 10^-6 mole^-1 second^-1, k2 = 1.44e-10 litre second^-1
   Based on AA generation by different stimuli according to Leslie and Channon 1990 BBA 1045:261
67. PLA2_slash_PIP2_minus_Ca_minus_PLA2_star__slash_kenz_2: PLA2_slash_PIP2_minus_Ca_minus_PLA2_star__slash_kenz_slash_kenz_cplx [geometry] => AA [geometry] + PLA2_slash_PIP2_minus_Ca_minus_PLA2_star_ [geometry]
   rate = k3 * PLA2_slash_PIP2_minus_Ca_minus_PLA2_star__slash_kenz_slash_kenz_cplx
   with k3 = 3.6e-11 litre second^-1
68. PLA2_slash_DAG_minus_Ca_minus_PLA2_star__slash_kenz_1: PLA2_slash_APC [geometry] + PLA2_slash_DAG_minus_Ca_minus_PLA2_star_ [geometry] <=> PLA2_slash_DAG_minus_Ca_minus_PLA2_star__slash_kenz_slash_kenz_cplx [geometry]
   rate = k1 * PLA2_slash_APC * PLA2_slash_DAG_minus_Ca_minus_PLA2_star_ - k2 * PLA2_slash_DAG_minus_Ca_minus_PLA2_star__slash_kenz_slash_kenz_cplx
   with k1 = 1.5e-11 litre^2 10^-6 mole^-1 second^-1, k2 = 2.4e-10 litre second^-1
   Based on Leslie and Channon 1990 BBA 1045:261.
69. PLA2_slash_DAG_minus_Ca_minus_PLA2_star__slash_kenz_2: PLA2_slash_DAG_minus_Ca_minus_PLA2_star__slash_kenz_slash_kenz_cplx [geometry] => AA [geometry] + PLA2_slash_DAG_minus_Ca_minus_PLA2_star_ [geometry]
   rate = k3 * PLA2_slash_DAG_minus_Ca_minus_PLA2_star__slash_kenz_slash_kenz_cplx
   with k3 = 6e-11 litre second^-1
70. PLA2_slash_PLA2_star__minus_Ca_slash_kenz_1: PLA2_slash_APC [geometry] + PLA2_slash_PLA2_star__minus_Ca [geometry] <=> PLA2_slash_PLA2_star__minus_Ca_slash_kenz_slash_kenz_cplx [geometry]
   rate = k1 * PLA2_slash_APC * PLA2_slash_PLA2_star__minus_Ca - k2 * PLA2_slash_PLA2_star__minus_Ca_slash_kenz_slash_kenz_cplx
   with k1 = 3e-11 litre^2 10^-6 mole^-1 second^-1, k2 = 4.8e-10 litre second^-1
   This form should be 3 to 6 times as fast as the Ca-only form, from Lin et al 1993 Cell 269-278 Nemenoff et al 1993 JBC 268:1960 Several forms contribute to the Ca-stimulated form, so this rate has to be a factor larger than their total contribution. I assign Vmax as the scale factor here because there is lots of APC substrate, so all the PLA2 complex enzymes are limited primarily by Vmax.
71. PLA2_slash_PLA2_star__minus_Ca_slash_kenz_2: PLA2_slash_PLA2_star__minus_Ca_slash_kenz_slash_kenz_cplx [geometry] => AA [geometry] + PLA2_slash_PLA2_star__minus_Ca [geometry]
   rate = k3 * PLA2_slash_PLA2_star__minus_Ca_slash_kenz_slash_kenz_cplx
   with k3 = 1.2e-10 litre second^-1
72. Ras_slash_GEF_star__slash_GEF_star__minus_act_minus_ras_1: Ras_slash_GDP_minus_Ras [geometry] + Ras_slash_GEF_star_ [geometry] <=> Ras_slash_GEF_star__slash_GEF_star__minus_act_minus_ras_slash_GEF_star__minus_act_minus_ras_cplx [geometry]
   rate = k1 * Ras_slash_GDP_minus_Ras * Ras_slash_GEF_star_ - k2 * Ras_slash_GEF_star__slash_GEF_star__minus_act_minus_ras_slash_GEF_star__minus_act_minus_ras_cplx
   with k1 = 1.98e-13 litre^2 10^-6 mole^-1 second^-1, k2 = 8e-14 litre second^-1
   Kinetics from Orita et al JBC 268(34):25542-25546. Note that the Vmax is slow, but it does match the slow GTP hydrolysis rates.
73. Ras_slash_GEF_star__slash_GEF_star__minus_act_minus_ras_2: Ras_slash_GEF_star__slash_GEF_star__minus_act_minus_ras_slash_GEF_star__minus_act_minus_ras_cplx [geometry] => Ras_slash_GTP_minus_Ras [geometry] + Ras_slash_GEF_star_ [geometry]
   rate = k3 * Ras_slash_GEF_star__slash_GEF_star__minus_act_minus_ras_slash_GEF_star__minus_act_minus_ras_cplx
   with k3 = 2e-14 litre second^-1
74. Ras_slash_GAP_slash_GAP_minus_inact_minus_ras_1: Ras_slash_GTP_minus_Ras [geometry] + Ras_slash_GAP [geometry] <=> Ras_slash_GAP_slash_GAP_minus_inact_minus_ras_slash_GAP_minus_inact_minus_ras_cplx [geometry]
   rate = k1 * Ras_slash_GTP_minus_Ras * Ras_slash_GAP - k2 * Ras_slash_GAP_slash_GAP_minus_inact_minus_ras_slash_GAP_minus_inact_minus_ras_cplx
   with k1 = 9.996e-10 litre^2 10^-6 mole^-1 second^-1, k2 = 1e-09 litre second^-1
   From Eccleston et al JBC 268(36)pp27012-19 get Kd < 2uM, kcat - 10/sec From Martin et al Cell 63 843-849 1990 get Kd ~ 250 nM, kcat = 20/min I will go with the Eccleston figures as there are good error bars (10%). The two sets of values are reasonably close. k1 = 1.666e-3/sec, k2 = 1000/sec, k3 = 10/sec (note k3 is rate-limiting) This is one of the rare cases where we have direct info on the k3 being rate-limiting. Hence the ratio I use for the k2:k3 rates is 100 rather than the usual 4.
75. Ras_slash_GAP_slash_GAP_minus_inact_minus_ras_2: Ras_slash_GAP_slash_GAP_minus_inact_minus_ras_slash_GAP_minus_inact_minus_ras_cplx [geometry] => Ras_slash_GDP_minus_Ras [geometry] + Ras_slash_GAP [geometry]
   rate = k3 * Ras_slash_GAP_slash_GAP_minus_inact_minus_ras_slash_GAP_minus_inact_minus_ras_cplx
   with k3 = 1e-11 litre second^-1
76. PDGFR_slash_L_dot_PDGFR_slash_phosph_Shc_1: PDGFR_slash_SHC [geometry] + PDGFR_slash_L_dot_PDGFR [geometry] <=> PDGFR_slash_L_dot_PDGFR_slash_phosph_Shc_slash_phosph_Shc_cplx [geometry]
   rate = k1 * PDGFR_slash_SHC * PDGFR_slash_L_dot_PDGFR - k2 * PDGFR_slash_L_dot_PDGFR_slash_phosph_Shc_slash_phosph_Shc_cplx
   with k1 = 3e-13 litre^2 10^-6 mole^-1 second^-1, k2 = 2e-13 litre second^-1
   Rates from Okada et al JBC 270:35 pp 20737 1995 Km = 0.70 to 0.85 uM, Vmax = 4.4 to 5.0 pmol/min. Unfortunately the amount of enzyme is not known, the prep is only partially purified. Tau phosph is max within 30 sec, falls back within 20 min. Ref: Sasaoka et al JBC 269:51 32621 1994. Use k3 = 0.1 based on this tau. 27 Apr 2001: Lowered k3 to 0.05 to fix conc-effect of SHC phosph by PDGF. This gives results for downstream effects in agreement with other papers, e.g., the Brondello papers.
77. PDGFR_slash_L_dot_PDGFR_slash_phosph_Shc_2: PDGFR_slash_L_dot_PDGFR_slash_phosph_Shc_slash_phosph_Shc_cplx [geometry] => PDGFR_slash_SHC_star_ [geometry] + PDGFR_slash_L_dot_PDGFR [geometry]
   rate = k3 * PDGFR_slash_L_dot_PDGFR_slash_phosph_Shc_slash_phosph_Shc_cplx
   with k3 = 5e-14 litre second^-1
78. MKP_minus_2_slash_MKP2_minus_tyr_minus_deph_1: MAPK_slash_MAPK_minus_tyr [geometry] + MKP_minus_2 [geometry] <=> MKP_minus_2_slash_MKP2_minus_tyr_minus_deph_slash_MKP2_minus_tyr_minus_deph_cplx [geometry]
   rate = k1 * MAPK_slash_MAPK_minus_tyr * MKP_minus_2 - k2 * MKP_minus_2_slash_MKP2_minus_tyr_minus_deph_slash_MKP2_minus_tyr_minus_deph_cplx
   with k1 = 7.5e-11 litre^2 10^-6 mole^-1 second^-1, k2 = 4e-12 litre second^-1
   22 Apr 2001: Based on MKP1 parms. The original kinetics have been modified to obey the k2 = 4 * k3 rule, while keeping kcat and Km fixed. The only constraining data point is the time course of MAPK dephosphorylation, which this model satisfies. The rates are treated as the same as for MKP-1, based on Chu et al 1995 JBC 271(11):6497-6501
79. MKP_minus_2_slash_MKP2_minus_tyr_minus_deph_2: MKP_minus_2_slash_MKP2_minus_tyr_minus_deph_slash_MKP2_minus_tyr_minus_deph_cplx [geometry] => MAPK_slash_MAPK [geometry] + MKP_minus_2 [geometry]
   rate = k3 * MKP_minus_2_slash_MKP2_minus_tyr_minus_deph_slash_MKP2_minus_tyr_minus_deph_cplx
   with k3 = 1e-12 litre second^-1
80. MKP_minus_2_slash_MKP2_minus_thr_minus_deph_1: MAPK_star_ [geometry] + MKP_minus_2 [geometry] <=> MKP_minus_2_slash_MKP2_minus_thr_minus_deph_slash_MKP2_minus_thr_minus_deph_cplx [geometry]
   rate = k1 * MAPK_star_ * MKP_minus_2 - k2 * MKP_minus_2_slash_MKP2_minus_thr_minus_deph_slash_MKP2_minus_thr_minus_deph_cplx
   with k1 = 7.5e-11 litre^2 10^-6 mole^-1 second^-1, k2 = 4e-12 litre second^-1
   See MKP2-tyr-deph
81. MKP_minus_2_slash_MKP2_minus_thr_minus_deph_2: MKP_minus_2_slash_MKP2_minus_thr_minus_deph_slash_MKP2_minus_thr_minus_deph_cplx [geometry] => MAPK_slash_MAPK_minus_tyr [geometry] + MKP_minus_2 [geometry]
   rate = k3 * MKP_minus_2_slash_MKP2_minus_thr_minus_deph_slash_MKP2_minus_thr_minus_deph_cplx
   with k3 = 1e-12 litre second^-1

Rules and equations
- PKC_minus_active = PKC_slash_PKC_minus_DAG_minus_AA_star_ + PKC_slash_PKC_minus_Ca_minus_memb_star_ + PKC_slash_PKC_minus_Ca_minus_AA_star_ + PKC_slash_PKC_minus_DAG_minus_memb_star_ + PKC_slash_PKC_minus_basal_star_ + PKC_slash_PKC_minus_AA_star_ - (PKC_minus_active_slash_PKC_minus_act_minus_raf_slash_PKC_minus_act_minus_raf_cplx + PKC_minus_active_slash_PKC_minus_inact_minus_GAP_slash_PKC_minus_inact_minus_GAP_cplx + PKC_minus_active_slash_PKC_minus_act_minus_GEF_slash_PKC_minus_act_minus_GEF_cplx)

This is Bhalla2002_MAPK-bistability-fig1c (BioModels MODEL9079179924).

Publication: PMID 12169734 (part 2 of 2)